# Klotho-Kdr-Trpc1 complex

Organism: Mus musculus
Source: CORUM
Cell line: endothelial cells, NIH 3T3 cells
Purification: coimmunoprecipitation; pull down; fluorescent resonance energy transfer
Reference: PMID 20966350

Endothelial cells endogenously released Klotho, which constitutively induced a basal cross-link between VEGFR-2 and TRPC-1, forming a ternary complex. This suggests that Klotho is constitutively associated with TRPC-1 and VEGFR-2 and effectively transmits the physiological VEGF signal to TRPC-1 that causes Ca2+ in?ux.

Subunits (3):
- Kdr (kinase insert domain protein receptor): Vascular endothelial growth factor receptor 2
- Kl (klotho): Klotho
- Trpc1 (transient receptor potential cation channel, subfamily C, member 1): Short transient receptor potential channel 1

Synonyms: Klotho-VEGFR-2-Trpc1 complex
Functions: calcium ion homeostasis; calcium-mediated signaling
